SynGO synapse annotation of Olfm1
Organism: Rattus norvegicus
Type: Gene Ontology causal activity model
Rationale: Noelin1 interacts with the AMPAR with high affinity (Figure 1,2), co-localizes with APMAR at the PSD in cultured hippocampal neurons (Figure 4), but does not affect AMPAR rise- and decay time nor desensitization properties (Figure 3). Figure 5: chemical LTP induced in DIV21 primary neurons resulting in increased levels of synaptic AMPAR (surface GluA2/GRIA2) and Noelin1. Authors conclude; "Noelin1 expression is regulated in an activity-dependent manner and, therefore, might have a role in the accumulation and stabilization of synaptic AMPA receptors at the PSD." Figure 6, S6, 7: Single-particle tracking shows that Noelin1 reduces lateral mobility of both synaptic and extra-synaptic GluA1-containing receptors and affects short-term plasticity. While the ECM does not constrain the synaptic pool of AMPARs and acts only extrasynaptically, Noelin1 contributes to synaptic potentiation by limiting AMPAR mobility at synaptic sites.. Experimental description: M&M for Figure 6 refer to Klueva et al. 2014 (PMID: 25225098), which used rats. antibody: Noelin1, Neuromab, Clone K96/7
Gene products: Olfm1

Annotated activities:
1. activity of Olfm1 [cell-based assay, confocal microscopy, immunodetection assay, pharmacological assay: PMID 30067977]
   part of: regulation of neurotransmitter receptor localization to postsynaptic specialization membrane [PMID 30067977]